Organism: Homo sapiens
Source: OmniPath curated transcription factor targets

Targets, with the resources that list them (1):
- E2F1 (E2F transcription factor 1): TRRUST; PMID 21878508

Transcription factor: POLR1A (RNA polymerase I subunit A)
